OptFlux repository model iCAC490: Pyruvate metabolism
Organism: Clostridium acetobutylicum ATCC 824
8 reactions and 8 genes.

- H2O + ATP + Pyruvate <=> Orthophosphate + AMP + Phosphoenolpyruvate + 1.99 H+ in the cytoplasm. ATP:pyruvate,water phosphotransferase (EC 2.7.9.2), encoded by CAC0534.
- NADH + Acetyl-CoA + H+ => NAD+ + CoA + Acetaldehyde in the cytoplasm. acetaldehyde:NAD+ oxidoreductase (CoA-acetylating) (EC 1.2.1.10), encoded by CAP0035|CAP0162.
- Orthophosphate + Acetyl-CoA => CoA + 0.31 H+ + Acetyl phosphate in the cytoplasm. acetyl-CoA:phosphate acetyltransferase (EC 2.3.1.8), encoded by CAC1742.
- ATP + Acetate + 0.16 H+ <=> ADP + Acetyl phosphate in the cytoplasm. ATP:acetate phosphotransferase (EC 2.7.2.1, 2.7.2.15), encoded by CAC1743.
- 0.33 H+ + Glycerone phosphate <=> Orthophosphate + Methylglyoxal in the cytoplasm. glycerone-phosphate phosphate-lyase (methylglyoxal-forming) (EC 4.2.3.3), encoded by CAC1604.
- H2O + Acetyl-CoA + 3-Methyl-2-oxobutanoic acid => CoA + 0.97 H+ + (2S)-2-Isopropylmalate in the cytoplasm. acetyl-CoA:3-methyl-2-oxobutanoate C-acetyltransferase (EC 2.3.3.13), encoded by CAC0273|CAC3174.
- (S)-Lactate <=> (R)-Lactate in the cytoplasm. lactate racemase (EC 5.1.2.1), encoded by Unassigned.
- H+ + 2-Acetolactate => CO2 + Acetoin in the cytoplasm. 2-Acetolactate carboxy-lyase (EC 4.1.1.5), encoded by CAC2697.

Genes: CAC0534, CAP0035|CAP0162, CAC1742, CAC1743, CAC1604, CAC0273|CAC3174, Unassigned, CAC2697